Possible Homo sapiens genes, matched automatically to the figure's text: MAPK14, MAP2K2, MAPK1, MAP2K1, MAPK12, CREB3, MAPK11, CREB3L3, IRF6, ATF1, CREB3L2, ATF2, MAPK9, MAPK13, MAPK8, RPS6KA1, CREB5, CREB1, MAPK3, MAP3K8, MAPK10, CREM, CREB3L1, CREB3L4

Caption: Fig. 8. Model of Tpl2-mediated COX-2 transactivation and PGE2 production in response to LPS. LPS engages a Tpl2-dependent pathway, which leads to the activation of ERK and p90RSK downstream of MEK. The same signals, in combination with p38 MAPK-transduced signals, activate Msk1. p90Rsk and Msk1, in turn, phosphorylate and activate CREB, which is critical for the transactivation of COX-2, a key enzyme for the biosynthesis of PGE2. The interrupted line connecting Tpl2 with p38MAPK indicates that non-obligatory signals transduced via Tpl2 may contribute to the activation of p38MAPK by LPS.
Paper: Induction of COX-2 by LPS in macrophages is regulated by Tpl2-dependent CREB activation signals. Aristides G.Eliopoulos, et al. EMBO J. 2002 Sep 16;21(18):4831-4840. PMC126277, F8
Pathway figure: Induction of COX-2 by LPS in macrophages is regulated by Tpl2-dependent CREB activation signals
